Organism: Yersinia pseudotuberculosis serotype O:1b (strain IP 31758)

Sub-pathway: chorismate from D-erythrose 4-phosphate and phosphoenolpyruvate
Step 2 of 7: 3-dehydroquinate synthase, gene aroB (YpsIP31758_3965), UniProt A7FNT5, EC 4.2.3.4
  7-phospho-2-dehydro-3-deoxy-D-arabino-heptonate = 3-dehydroquinate + phosphate [RHEA:21968]
  Cofactors: Co(2+), Zn(2+), NAD(+)
  Location: Cytoplasm
  Function: Catalyzes the conversion of 3-deoxy-D-arabino-heptulosonate 7-phosphate (DAHP) to dehydroquinate (DHQ).
  Evidence for the pathway: by sequence model
Step 3 of 7: 3-dehydroquinate dehydratase, gene aroQ (YpsIP31758_0393), UniProt A7FDQ8, EC 4.2.1.10
  3-dehydroquinate = 3-dehydroshikimate + H2O [RHEA:21096]
  Evidence for the pathway: by sequence model
Step 4 of 7: Shikimate dehydrogenase (NADP(+)), gene aroE (YpsIP31758_3877), UniProt A7FNJ7, EC 1.1.1.25
  shikimate + NADP(+) = 3-dehydroshikimate + NADPH + H(+) [RHEA:17737]
  Evidence for the pathway: by sequence model
Step 5 of 7: Shikimate kinase 1, gene aroK (YpsIP31758_3966), UniProt A7FNT6, EC 2.7.1.71
  shikimate + ATP = 3-phosphoshikimate + ADP + H(+) [RHEA:13121]
  Cofactors: Mg(2+)
  Location: Cytoplasm
  Evidence for the pathway: by sequence model
Step 5 of 7: Shikimate kinase 2, gene aroL (YpsIP31758_3143), UniProt A7FLH5, EC 2.7.1.71
  shikimate + ATP = 3-phosphoshikimate + ADP + H(+) [RHEA:13121]
  Cofactors: Mg(2+)
  Location: Cytoplasm
  Evidence for the pathway: by sequence model
Step 6 of 7: 3-phosphoshikimate 1-carboxyvinyltransferase, gene aroA (YpsIP31758_2582), UniProt A7FJW9, EC 2.5.1.19
  3-phosphoshikimate + phosphoenolpyruvate => 5-O-(1-carboxyvinyl)-3-phosphoshikimate + phosphate [RHEA:21256]
  Location: Cytoplasm
  Function: Catalyzes the transfer of the enolpyruvyl moiety of phosphoenolpyruvate (PEP) to the 5-hydroxyl of shikimate-3-phosphate (S3P) to produce enolpyruvyl shikimate-3-phosphate and inorganic phosphate.
  Evidence for the pathway: by sequence model
Step 7 of 7: Chorismate synthase, gene aroC (YpsIP31758_1405), UniProt A7FGK6, EC 4.2.3.5
  5-O-(1-carboxyvinyl)-3-phosphoshikimate = chorismate + phosphate [RHEA:21020]
  Cofactors: FMNH2
  Function: Catalyzes the anti-1,4-elimination of the C-3 phosphate and the C-6 proR hydrogen from 5-enolpyruvylshikimate-3-phosphate (EPSP) to yield chorismate, which is the branch point compound that serves as the starting substrate for the three terminal pathways of aromatic amino acid biosynthesis. This reaction introduces a second double bond into the aromatic ring system.
  Evidence for the pathway: by sequence model

Pathway: chorismate biosynthesis (metabolic intermediate biosynthesis) in Yersinia pseudotuberculosis serotype O:1b (strain IP 31758).
